RPS14: innate immunity interactions
Curated in InnateDB. Organism: Homo sapiens.

EEB physically associates with RPS14 (physical association). anti bait coimmunoprecipitation, epithelial cell, prostate gland, PMID 24457600